Reaction: H+ + NADPH + O2 + 3-Hydroxy-4-methylbenzoate <-> H2O + NADP+ + 2,5-Dihydroxy-4-methylbenzoate (SABIO-RK)

Pseudomonas alcaligenes: 3-hydroxybenzoate 6-monooxygenase (EC 1.14.13.24), xlnD (Q9F131). Source: Molecular and biochemical characterization of the xlnD-encoded 3-hydroxybenzoate 6-hydroxylase involved in the degradation of 2,5-xylenol via the gentisate pathway in Pseudomonas alcaligenes NCIMB 9867 (PMID 16267294).
  O2 + H+ + NADPH + 3-Hydroxy-4-methylbenzoate => NADP+ + 2,5-Dihydroxy-4-methylbenzoate + H2O; rate law Michaelis-Menten; recombinant; pH 7.4, 23 °C; concentration(NADPH) 0.0005 M, concentration(3-Hydroxy-4-methylbenzoate) 4e-06 to 0.0016 M, Km(3-Hydroxy-4-methylbenzoate) 7.1e-05 M